2-O-alpha-D-galactopyranosyl-D-chiro-inositol (cpd25111) in ModelSEED biochemistry

formula C12H22O11, charge 0, mass 342.0; SMILES OC[C@H]1O[C@H](O[C@H]2[C@@H](O)[C@H](O)[C@H](O)[C@@H](O)[C@@H]2O)[C@H](O)[C@@H](O)[C@H]1O; InChIKey VCWMRQDBPZKXKG-ADKCXELFSA-N

Synonyms: O-alpha-D-galactopyranosyl-(1->2)-1D-chiro-inositol; fagopyritol B1

MetaCyc CPD-8253

Formed in:
- UDP-galactose + D-chiro-Inositol <=> UDP + H+ + 2-O-alpha-D-galactopyranosyl-D-chiro-inositol (rxn24921, EC 2.4.1.-)
- D-chiro-Inositol + UDP-D-galactopyranose <=> UDP + H+ + 2-O-alpha-D-galactopyranosyl-D-chiro-inositol (rxn42867)
Consumed in:
- 2-O-alpha-D-galactopyranosyl-D-chiro-inositol + Galactosides <=> O-alpha-D-galactopyranosyl-(1->6)-O-alpha-D-galactopyranosyl-(1->2)-1D-chiro-inositol (rxn24922)